Pathway figure: ROS production in macrophages infected with Mtb
Paper: NAD hydrolysis by the tuberculosis necrotizing toxin induces lethal oxidative stress in macrophages. David Pajuelo, et al. Cell Microbiol. ;22(1):e13115-e13115. PMC6925628, F6
Text mining of the figure suggests these Homo sapiens genes: NCAPG2, RIPK3, MLKL

Caption: After phagocytosis, Mtb permeabilizes the phagosomal membrane enabling the translocation of TNT to the cytosol (). TNT hydrolyzes the cytosolic NAD+ to nicotinamide (NAM) and ADP-ribose (ADPr), activating the necroptosis effectors RIPK3 and MLKL (). Activated RIPK3 migrates to the mitochondria and recruits Bcl-xL (). The RIPK3-Bcl-xL complex prevents caspase-8 activation and, together with oligomerized pMLKL, induces ROS production by opening the mitochondrial permeability transition (MPT) pore and other mechanisms (pathway 1a). The enzymatic activity of TNT also increases ROS production in a necroptosis-independent manner as a consequence of either NAD+ depletion or by signaling of the NAD+ hydrolysis products (pathway 1b). Additionally, necroptosis is activated by Mtb in a TNT-independent manner and induces ROS accumulation by the RIPK3/MLKL pathway (pathway 2a). Other uncharacterized Mtb factors also contribute to ROS production in macrophages infected with Mtb in a TNT- and necroptosis-independent manner (pathway 2b).
